Text mining of the figure suggests these Homo sapiens genes: MAPK12, MAPK14, MAPK13, CAMK2B, NOS1, MAPK3, MAPK1, MAPK11, S100A12

Caption: Schematic models of the mechanisms underlying the regulation of CGRP during the development of tolerance to morphine-induced analgesia. A chronic morphine treatment induces the activation of the neuronal CaMKII-nNOS pathway in the SCDH, resulting in an increased NO release. NO can then retrogradly diffuse to the presynaptic nerve terminals to modulate CGRP gene expression either via direct activation of the sGC-cGMP pathway [,] or via the S-nitrosylation [] of related nuclear proteins. The effects of glial ERK and p38 on CGRP expression in the SCDH may occur through the regulation of neuronal CaMKII-nNOS signaling. B) In the DRG, chronic morphine enhances the activation of CaMKII, which can then stimulate CGRP gene expression via the modulation of various transcriptional factors.
Paper: On the possible role of ERK, p38 and CaMKII in the regulation of CGRP expression in morphine-tolerant rats. Zhiyong Wang, et al. Mol Pain. 2011;7:68-68. PMC3190348, F11
Pathway figure: Schematic models of the mechanisms underlying the regulation of CGRP during the development of tolerance to morphine-induced analgesia
